MNXR197131: versatile peroxidase

Reaction: reduced reactive black 5 (MNXM1372221) + H2O2 (MNXM732620) = reactive black 5 (MNXM729246) + 2 H2O (WATER)
Mass and charge balanced.
Compounds:
- reduced reactive black 5 (MNXM1372221; metacycM:CPD-10474), C26H23N5O19S6, charge -4, SMILES NC1=C(/N=N/C2=CC=C(S(=O)(=O)CCOS(=O)(=O)[O-])C=C2)C(S(=O)(=O)[O-])=CC2=C1C(O)C(/N=N/C1=CC=C(S(=O)(=O)CCOS(=O)(=O)[O-])C=C1)C(S(=O)(=O)[O-])=C2
- H2O2 (MNXM732620; chebi:16240), H2O2, charge 0, SMILES [H]OO[H]
- reactive black 5 (MNXM729246; chebi:53734), C26H21N5O19S6, charge -4, SMILES NC1=C2C(=CC(S(=O)(=O)[O-])=C1/N=N/C1=CC=C(S(=O)(=O)CCOS(=O)(=O)[O-])C=C1)C=C(S(=O)(=O)[O-])C(/N=N/C1=CC=C(S(=O)(=O)CCOS(=O)(=O)[O-])C=C1)=C2O
- H2O (WATER; mnx:WATER), H2O, charge 0, SMILES [H]O[H]
EC numbers: 1.11.1.16 (versatile peroxidase)

The same reaction in each source database:
- MetaCyc RXN-8666: reduced reactive black 5 + hydrogen peroxide => oxidized reactive black 5 + 2 H2O
